Organisms with evidence: Arabidopsis thaliana, Arabidopsis thaliana
Source: PlantCyc 17.0

Reactions in order (part 2 of 2):
4. (E)-4-coumaroyl-CoA + cyanidin-3-O-β-D-glucoside => cyanidin 3-(p-coumaroyl)-glucoside + coenzyme A (EC 2.3.1.215)
   enzyme: cyanidin 3-O-glucoside-p-coumaroyltransferase [Arabidopsis thaliana], encoded by At1g03495; inhibited by sinapoyl-CoA; evidence: PMID 17425720. Note: Employing a functional genomics approach which focuses on BAHD genes coinciding with high anthocyanin accumulation under stress conditions (low phosphate, high sucrose) two genes encoding for aromatic anthocyanin acyltransferases have been identified in the genome of Arabidopsis thaliana. The genes were heterologously expressed in E. coli and biochemically characterized. It was shown in vitro that the gene At1g03495 (At3AT2) encoded an aromatic anthocyanin acyltransferase that could use 4-coumaryl-CoA as acyl donor and a variety of anthocyanidin 3-O-glycoside as substrates, e.g. cyanidin-3-O-β-D-glucoside to specifically transfer the acyl group to the 6"-position of the 3-O-glucoside to form the corresponding acylated anthocyanidins i.e. cyanidin 3-O-p-coumaroylglucoside. However, anthocyanidin 3,5-diglucoside were not a good acyl acceptor of 3AT2 indicating that the 5-O-glucosylation occurs after the coumarylation of the anthocyanide glycosides. The molecular function as an aromatic anthocyanidin acyltransferase was confirmed in vivo in transformed tobacco plants unable to produce aromatic acylated anthocyanidins where the expressed Arabidopsis 3AT2 formed cyanidin 3-O-p-coumaroylglucoside. 3AT2 was highly expressed in leaves.
   enzyme: cyanidin 3-O-glucoside-p-coumaroyltransferase [Arabidopsis thaliana], encoded by At1g03940; inhibited by sinapoyl-CoA; evidence: PMID 17425720. Note: Employing a functional genomics approach which focuses on BAHD genes coinciding with high anthocyanin accumulation under stress conditions (low phosphate, high sucrose) two genes encoding for aromatic anthocyanin acyltransferases have been identified in the genome of Arabidopsis thaliana. The genes were heterologously expressed in E. coli and biochemically characterized. It was shown in vitro that the gene At1g03940 (At3AT1) encoded an aromatic anthocyanin acyltransferase that could use 4-coumaryl-CoA as acyl donor and a variety of anthocyanidin 3-O-glycoside as substrates, e.g. cyanidin-3-O-β-D-glucoside to specifically transfer the acyl group to the 6"-position of the 3-O-glucoside to form the corresponding acylated anthocyanidins i.e. cyanidin 3-O-p-coumaroylglucoside. However, anthocyanidin 3,5-diglucoside were not a good acyl acceptor of 3AT1 indicating that the 5-O-glucosylation occurs after the coumarylation of the anthocyanide glycosides. The molecular function as an aromatic anthocyanidin acyltransferase was confirmed in vivo in transformed tobacco plants unable to produce aromatic acylated anthocyanidins where the expressed Arabidopsis 3AT1 formed cyanidin 3-O-p-coumaroylglucoside. 3AT1 was highly expressed in flowers, leaves and roots.
   enzyme: anthocyanin 3-aromatic acyltransferase [Perilla frutescens], encoded by PfAT208; inhibited by Al3+, p-chloromercuribenzoate, diethylpyrocarbonate, N-ethylmaleimide, Zn2+; evidence: PMID 10845463. Note: Anthocyanidin 3-O-glucoside 6''-O-acyltransferase (3AT) has been partially purified and characterized from the red leaves of Perilla frutescens, which accumulate malonylshisonin. A part of the AT208 gene was amplified from Perilla frutescens cDNA library using degenerate primers based on conserved amino acid sequences in anthocyanin aromatic acyltransferases, and used to identify a cDNA clone. The cDNA was recombinantly expressed in Escherichia coli and purified. The recombinant enzyme catalyzed the 3-acylation of both anthocyanidin 3- glucosides and anthocyanidin 3,5-diglucosides using trans-caffeoyl-CoA and 4-coumaroyl-CoA as acyl donors. The purified enzyme from Perilla frutescens leaves prefers the monoglucosylated anthocyanins over the diglucosylated anthocyanins with only little regard to the number of hydroxyl groups on the B-ring. The enzyme was significantly inhibited after applying diethylpyrocarbonate and N-ethylmaleimide to the incubation, indicating that histidine and cysteine residues are important for the activity.
   enzyme: cyanidin 3-O-glucoside 6''-O-p-coumaroyltransferase [Matthiola incana], gene not recorded (protein anthocyanidin glucoside 6''-O-acyltransferase); inhibited by zinc sulfate, p-chloromercuribenzoate, iron(II) sulfate, zinc dichloride, copper sulfate, calcium chloride. Note: The enzymatic activity of an anthocyanidin 3-O-glucoside and 3-O-sambubioside 6''-O-acyltransferase was detected in petals of Matthiola incana in genetic lines possessing the wildtype allele u+. The protein was extracted from petals of Matthiola incana (genetic line 06) and subjected to biochemical assays. It could be shown that the anthocyanidin 3-O-glucoside/3-O-sambubioside 6''-O-acyltransferase catalyzed the transfer of either 4-coumarate or trans-caffeate from the corresponding acyl-CoA donors to the 6''-position of the 3-O-glucose moiety of either pelargonidin-3-O-β-D-glucoside or cyanidin-3-O-β-D-glucoside, forming pelargonidin 3-O-β-D-p-coumaroylglucoside, pelargonidin 3-O-β-D-caffeoylglucoside and cyanidin 3-O-β-D-p-coumaroylglucoside and cyanidin 3-O-β-D-caffeoylglucoside, respectively. In addition and with comparable efficiency anthocyanidin 3-O-sambubioside, i.e. pelargonidin 3-O-β-D-sambubioside and cyanidin 3-O-β-D-sambubioside were accepted as substrates yielding pelargonidin 3-O-β-D-(p-coumaroyl)-sambubioside, pelargonidin 3-O-β-D-(caffeoyl)-sambubioside and cyanidin 3-O-β-D-(p-coumaroyl)-sambubioside and cyanidin 3-O-β-D-(caffeoyl)-sambubioside, respectively. In contrast, anthocyanidin 3,5-diglucoside or anthocyanidin 3-O-sambubioside 5-O-glucoside were not accepted as substrates. The molecular function of the anthocyanidin 3-O-glucoside and 3-O-sambubioside 6''-O-acyltransferase was supported by the observation that only genetic lines of Matthiola incana bearing the u+u+ wild type allele expressed acyltransferase activity and accumulated the corresponding acylated anthocyanidin 3-O-glucoside and - 3O-sambubioside in the flowers. The acyltransferase activity coincided with the accumulation pattern of the acylated anthocyanidine glucosides and reached its maximum between stage 4 (petals unrolled but not unfolded) and stage 5 (petals open).
   follows step 1
5. cyanidin 3-O-[6-O-(4-coumaroyl)]-β-D-glucoside + UDP-α-D-xylose => cyanidin 3-O-[6-O-(4-coumaroyl)]-β-D-sambubioside + UDP (EC 2.4.2)
   enzyme: cyanidin 3-O-p-coumaroylglucoside 2-O"-xylosyltransferase [Arabidopsis thaliana], encoded by UGT79B1; evidence: PMID 21899608. Note: Utilizing independent component analysis (ICA) and transcriptome coexpression analyses identified candidate genes for anthocyanin modification and biosynthesis in Arabidopsis thaliana. The gene At5g54060 was found to encode for a anthocyanidin/flavonol 3-O-glucoside 2"-O-xylosyltransferase (UGT79B1). The function as cyanidin 3-O-glucoside 2"-O-xylosyltransferase was confirmed in vivo by using transposon-tagged lines of Arabidopsis, i.e. ugt79B1 which had the gene knocked out and showed no accumulation of anthocyanins. The phenotype of ugt79B1 could be complemented by transforming the lines with the UGT79B1 gene. The cyanidin 3-O-glucoside 2"-O-xylosyltransferase function was also tested in vitro as recombinant expressed protein in E. coli and the conversion of cyanidin-3-O-β-D-glucoside to cyanidin 3-O-[2"-O-(xylosyl) glucoside with UDP-α-D-xylose as the only accepted sugar donor demonstrated.
6. cyanidin 3-O-[6-O-(4-coumaroyl)]-β-D-sambubioside + UDP-α-D-glucose => arabidopsis anthocyanin A3 + UDP (EC 2.4.1)
   enzyme: cyanidin 3-O-[2"-O-(xylosyl)-6"-O-(p-coumaroyl) glucoside] 5-O-glucosyltransferase [Arabidopsis thaliana], encoded by At4g14090; evidence: PMID 15807784. Note: Using an approach of gene expression (transcriptomics) and metabolite pattern (metabolomics) in a pap1-D mutant of Arabidopsis thaliana which overexpresses anthocyanins the gene (At4g14090, UGT75C1) encoding an anthocyanidin 5-O-glucosyltransferase was identified and characterized. The knock out mutant ugt75c1 was shown to change the anthocyanin pattern in Arabidopsis producing new anthocyanins. All of those anthocyanins were without any 5-O-glucosylation which are normally not found in the wild type plant indicating the in vivo function of UGT75C1 as a non-redundant anthocyanidin 5-O-glucosyltransferase.
   follows step 3
7. arabidopsis anthocyanin A3 + malonyl-CoA => arabidopsis anthocyanin A5 + coenzyme A (EC 2.3.1)
   enzyme: cyanidin 3-O-[2"-O-(xylosyl)-6"-O-(p-coumaroyl) glucoside] 5-O-glucoside malonyltransferase [Arabidopsis thaliana], encoded by At3g29590; evidence: PMID 17425720, 17292360. Note: Utilizing co-expression of candidate genes with anthocyanin accumulation and a reverse genetics approach silencing a candidate gene the gene encoding a anthocyanin 5-O-glucoside 6"-O-malonyltransferase (5MAT, At3g29590) was identified, heterologously expressed in E. coli and biochemically characterized. The 5MAT was evenly expressed in flowers, leaves and roots and responded similar to stresses, i.e. low phosphate or high sucrose. The activity of 5MAT was exclusively directed towards the 5-O-glucoside of the anthocyanin and acted independent from the modifications at the 3-O-glucose moiety. Knocking out the At3g29590 gene resulted in the complete loss of anthocyanins with a malonyl group attached to the 5-O-glucose in the mutant confirming the in vivo function of 5MAT as a anthocyanin 5-O-glucoside malonyltransferase [PMID 17425720, 17292360]. The 5MAT was found to be coordinately regulated with another anthocyanin modifying enzyme, the anthocyanin 5-O-glucosyltransferase which provides the anthocyanin structure for the 5MAT to act upon. 5MAT possessed the typical BAHD motif Tyr-Phe-Gly-Asn-Cys and also other motifs in the active site typical for BAHD enzymes. It could be demonstrated in vitro that 5MAT was able to accept a variety of anthocyanin 5-O-glycosides, for instance -O-(xylosyl)-6 to form the corresponding malonylated -O-(xylosyl)-6.
8. arabidopsis anthocyanin A5 + 1-O-sinapoyl-β-D-glucose => arabidopsis anthocyanin A9 + D-glucopyranose (EC 2.3.1)
   enzyme: cyanidin 3-O-[2"-O-(2"'-O-(sinapoyl) xylosyl) 6"-O-(p-coumaroyl) glucoside] 5-O-[6""-O-(malonyl) glucoside] sinapoyltransferase [Arabidopsis thaliana], encoded by AT2G23000; evidence: PMID 15908604, 10948250, 17600138, 11830144, 15807784. Note: Five serine carboxypeptidase-like (SCPL) genes are arranged in tandem on chromosome 2 of Arabidopsis thaliana. The genes are highly similar, with any two of them being between 71% and 78% identical. One of these genes (SNG1) was known to encode a sinapoylglucose:malate O-sinapoyltransferase. A study of the other genes, utilizing several fast neutron-generated mutant plants, revealed that three of these genes (AT2G23000, AT2G23010 and AT2G22980) also encode sinapoyl-glucose-dependent acyltransferases. A mutant named sng1-5 was shown to be affected in SNG1 and the gene immediately downstream (AT2G23000). When grown under conditions that induce anthocyanin accumulation, the mutant failed to produce any of the sinapoylated anthocyanins that are usually produced, including cyanidin 3-O-[6-O-(4-O-β-D-glucosyl-p-coumaroyl)-2-O-(2-O-sinapoyl-β-D-xylosyl)-β-D-glucosyl]-5-O-(6-O-malonyl-β-D-glucoside), the major anthocyanin in Arabidopsis. Another mutant, named sng1-1, which was only defficient in SNG1, did produce these compounds. Since the only difference between the two mutants was the absence of AT2G23000 in sng1-5, these data suggest that AT2G23000 encodes a sinapoyl-β-D-glucose:anthocyanin sinapoyltransferase, an enzyme that is required for the synthesis of the sinapoylated anthocyanins in Arabidopsis. The AT2G23000 gene was already suspected to have a role in anthocyanin biosynthesis since it is expressed in senescing leaves, a tissue that is frequently observed to accumulate anthocyanin pigments, and since it was shown to be up-regulated in the pap1-D (production of anthocyanin pigment 1-Dominant) mutant, which accumulates anthocyanins to abnormally high levels. In a later study the various sgn1 mutants were stressed with high sucrose to induce anthocyanin biosynthesis. The sgn1-5 mutant was the only one that showed no accumulation of sinapoylated anthocyanins, indicating that At2g23000 indeed encodes the sinapoyl glucose: anthocyanin acyltransferase (SAT) responsible for the formation of -O-(2.
9. arabidopsis anthocyanin A9 + 1-O-sinapoyl-β-D-glucose => arabidopsis anthocyanin A11 + sinapate + H+ (EC 2.4.1)
   enzyme: cyanidin 3-O-[2"-O-(2"'-O-(sinapoyl) xylosyl) 6"-O-(p-O-(glucosyl)-p-coumaroyl) glucoside] 5-O-[6""-O-(malonyl) glucoside] sinapoylglucose glucosyltransferase [Arabidopsis thaliana], encoded by At4g27830; evidence: PMID 23298714. Note: Utilizing a knock out mutant (AtBLG10) of Arabidopsis thaliana the gene encoding for a acyl-glucose dependent anthocyanin glucosyltransferase (AAGT) was identified and investigated in in vitro and in vivo experiments. It could be shown that the Atbglu10 mutant lacked anthocyanins containing the glucose moiety at the 4-coumaroyl group of -O-(2 (A9). This phenotype could be complemented after the re-insertion of the AtBLG10 (At4g27830) gene into the mutant. In vitro experiments with crude protein demonstrated the conversion of -O-(2 (A9) to -O-(2 (A11) utilizing the acyl-glucose 1-O-sinapoyl-β-D-glucose as sugar donor. Other hydroxycinnamoyl-glucoses such as 1-O-(4-coumaroyl)-β-D-glucose, 1-O-feruloyl-β-D-glucose and 1-O-caffeoyl-β-D-glucose could also be used and were much more efficient than benzoyl-glucoses. However, for instance 1-O-(4-coumaroyl)-β-D-glucose which showed the highest affinity could not be found in Arabidopsis indicating that 1-O-sinapoyl-β-D-glucose might be the native acyl-glucose for this reaction. In terms of sequence homology the AAGT of Arabidopsis belongs to the glucoside hydrolase family 1 but exhibits an acyl-glucose dependent anthocyanin glucosyltransferase activity in vitro and in vivo.

Genes (14): 3GT, pGUT8, UGT78D2, A3GT, Lj4g0021591, 3GT1, UGT79B1, At1g03495, At1g03940, PfAT208, At4g14090, At3g29590, AT2G23000, At4g27830

The pathway described above is: anthocyanidin modification (Arabidopsis) (part 2 of 2)
